Cdk12 (MGI:MGI:1098802)
GO-CAM causal activity model. Organism: Mus musculus.

Annotated activities:
- Cdk12 has cyclin binding [GO_REF:0000008]
- Cdk12 acts causally upstream of or within negative regulation of stem cell differentiation [PMID 22547058]
- Cdk12 has protein kinase binding [PMID 22547058]
Other statements:
- Cdk12 (part of cyclin K-CDK12 complex) [GO_REF:0000008]